# Allan-Herndon-Dudley syndrome
KEGG disease H00650
Also called: Monocarboxylate transporter 8 deficiency
Category: Endocrine and metabolic disease

Allan-Herndon-Dudley syndrome (AHDS) is an X-linked mental retardation syndrome with neuromuscular involvement characterized by hypotonia, muscular hypoplasia and intellectual deficit. AHDS is caused by mutations in the SLC16A2 gene, encoding MCT8 which is a specific transporter for thyroid hormone T3.

Genes
* SLC16A2 (solute carrier family 16 member 2)

Networks
* TRH-TSH-TH signaling (nt06322)

Classification
* Human diseases in ICD-11 classification > 05 Endocrine, nutritional or metabolic diseases > Endocrine diseases > Disorders of the thyroid gland or thyroid hormones system > 5A00  Hypothyroidism
* Pathway-based classification of diseases > Endocrine system > nt06322  TRH-TSH-TH signaling

Cross-references
* ICD-11: 5A00.0Y
* MeSH: C537047
* OMIM: 300523

References
* Boccone L et al. Allan-Herndon-Dudley syndrome (AHDS) caused by a novel SLC16A2 gene mutation showing severe neurologic features and unexpectedly low TRH-stimulated serum TSH. Eur J Med Genet 53:392-5 (2010) doi:10.1016/j.ejmg.2010.08.001
* Schwartz CE and Stevenson RE. The MCT8 thyroid hormone transporter and Allan-Herndon-Dudley syndrome. Best Pract Res Clin Endocrinol Metab 21:307-21 (2007) doi:10.1016/j.beem.2007.03.009
